MNXR199899: reaction in the MetaNetX namespace

Reaction: an oxidized QmoABC electron-transfer protein complex (MNXM1566528) + a menaquinol (MNXM736185) = a reduced QmoABC electron-transfer protein complex (MNXM1566594) + a menaquinone (MNXM732747)
Not balanced or not checked.

The same reaction in each source database:
- MetaCyc RXN-23227: a reduced QmoABC electron-transfer protein complex + a menaquinone <=> an oxidized QmoABC electron-transfer protein complex + a menaquinol
